Ortholog: pellino
KEGG ortholog K11964
Symbol: PELI
EC: 2.3.2.27

Functional classification:
- KEGG Orthology (KO) > Brite Hierarchies > Protein families: genetic information processing > Ubiquitin system
- Enzymes > 2. Transferases > 2.3  Acyltransferases > 2.3.2  Aminoacyltransferases > 2.3.2.27  RING-type E3 ubiquitin transferase
- Ubiquitin system > Ubiquitin ligases (E3) > Single Ring-finger type E3 > Pellino proteins

Genes in model organisms:
- Homo sapiens (human): PELI3, PELI2, PELI1
- Mus musculus (house mouse): Peli3, Peli1, Peli2
- Drosophila melanogaster (fruit fly): Pli
- Caenorhabditis elegans (nematode): peli-1
- Rattus norvegicus (rat): Peli1, Peli2, Peli3
- Danio rerio (zebrafish): peli3, 100334245, peli1a, peli2, peli1b

References:
- Moynagh PN. The Pellino family: IRAK E3 ligases with emerging roles in innate immune signalling. Trends Immunol 30:33-42 (2009) doi:10.1016/j.it.2008.10.001
- Butler MP et al. Kinase-active interleukin-1 receptor-associated kinases promote polyubiquitination and degradation of the Pellino family: direct evidence for PELLINO proteins being ubiquitin-protein isopeptide ligases. J Biol Chem 282:29729-37 (2007) doi:10.1074/jbc.M704558200
